# Ric-8A G(q) alpha subunit complex
Organism: Rattus norvegicus
Source: CORUM 5.0

Subunits:
1. Gnaq
2. Ric8a